Protein: NET1 (neuroepithelial cell transforming 1)
Species: Homo sapiens
Database: PhosphoSitePlus regulatory sites
Protein type: GEF; GEF, Rac/Rho; Motility/polarity/chemotaxis; Oncoprotein
UniProt: Q7Z628

Modified sites with a known effect (1):
- S100 phosphorylation: RPLARVTsLANLISP | function: protein stabilization | note: inhibits extracellular matrix degradation | PMID 26456332
